A biochemical reaction

[Equation]
ATP + Salicylate + CoA <=> AMP + Diphosphate + 2-Hydroxybenzoyl-CoA

[Compounds]
ATP (C00002, C10H16N5O13P3)
CoA (C00010, C21H36N7O16P3S)
Diphosphate (C00013, H4P2O7)
AMP (C00020, C10H14N5O7P)
Salicylate (C00805, C7H6O3)
2-Hydroxybenzoyl-CoA (C20394, C28H40N7O18P3S)

The reaction described above: salicylate:CoA ligase (AMP-forming)
KEGG reaction R12642

[Enzymes]
salicylate---CoA ligase (EC 6.2.1.65)

[Comment]
two-step reaction (see R12640+R12641)

[Cross-references]
RHEA: 61671
